YER079W (SGD:S000000881)
Organism: Saccharomyces cerevisiae S288C
Type: Gene Ontology causal activity model

Annotated activities:
- YER079W has no recorded molecular function [GO_REF:0000015]
- YER079W has no recorded biological process [GO_REF:0000015]
Other statements:
- YER079W (located in cytoplasm) [PMID 14562095]
- YER079W (located in nucleus) [PMID 14562095]